Pathway figure: Molecular pathways involved in COVID-19 and potential pathway-based therapeutic targets
Paper: Molecular pathways involved in COVID-19 and potential pathway-based therapeutic targets. Masoumeh Farahani, et al. Biomed Pharmacother. 2022 Jan;145:112420-112420. PMC8585639, F6
Possible Homo sapiens genes, matched automatically to the figure's text: BID, ACE2, NLRP3, GSDMD, IL1B, ADAM17, RIPK3

Caption: Proposed cell death signaling mechanisms following SARS-CoV-2 infection, including apoptosis, pyroptosis, and necroptosis. The 3a protein can trigger apoptosis through the extrinsic pathway and death receptors. Pyroptosis can occur following response to S protein or to excessive Ang II activation by the AT1R in the hematopoietic stem/progenitor cells (HSPCs). The 3a protein may also trigger the pyroptosis signaling, similar to the SARS-CoV 3a protein. The RIPK3-mediated necroptosis can be another cell death signaling that the activation of RIPK3 by 3a can induce necroptosis, in an MLKL-independent manner. Created with BioRender.
